A compound

## Properties
  Formula: C10H19NO6S2(CH2)n

## Reactions
  UDP-glucose + (E)-omega-(Methylthio)alkyl-thiohydroximate <=> UDP + this compound (R12045, EC 2.4.1.195)

This compound is Aliphatic desulfoglucosinolate.
KEGG compound C21872
Also called: omega-(Methylthio)alkylhydroximate S-glucoside

## Comment
  Generic compound in reaction hierarchy
